MNXR104186: Galactose/N-acetylglucosamine 6-O-sulfotransferase, Golgi apparatus

Reaction: adenosine 3',5'-bisphosphate + Keratan sulfate I biosynthesis, precursor 29 = 3'-phosphoadenylyl sulfate + Keratan sulfate I biosynthesis, precursor 28
Not balanced or not checked.

The same reaction in each source database:
- BiGG S6T12g (Galactose/N-acetylglucosamine 6-O-sulfotransferase, Golgi apparatus): H+ + Keratan sulfate I biosynthesis, precursor 29 + Adenosine 3',5'-bisphosphate = Keratan sulfate I biosynthesis, precursor 28 + 3'-Phosphoadenylyl sulfate
